Relations of Homo sapiens LAMTOR5 in PhosphoSitePlus, through Pathway Commons

LAMTOR5 has its phosphorylation controlled by ATM [PMID 17525332, 23667255, 27251275].